N-phenyl-1-naphthylamine
Homo sapiens, Comparative Toxicogenomics Database, MeSH C005444

N-phenyl-1-naphthylamine results in increased expression of protein:
- H2AX (PMID 35279910)
